1-(L-threo-3,6-diamino-4-hydroxyhexanoic acid)viomycin (cpd28241) in ModelSEED biochemistry

formula C25H46N13O11, charge 3, mass 701.0; SMILES NC(=O)N/C=C1\NC(=O)[C@H](CO)NC(=O)[C@H](CO)NC(=O)[C@@H](NC(=O)C[C@@H]([NH3+])[C@H](O)CC[NH3+])CNC(=O)[C@H]([C@H]2C[C@H](O)[NH+]=C(N)N2)NC1=O; InChIKey JCTPGOAHEVLZAB-PRPOONDPSA-Q

Synonyms: tuberactinomycin A

MetaCyc TUBERACTINOMYCIN-A

Formed in:
- H2O [inside] + ATP [inside] + 1-(L-threo-3,6-diamino-4-hydroxyhexanoic acid)viomycin [inside] => ADP [inside] + Phosphate [inside] + H+ [inside] + 1-(L-threo-3,6-diamino-4-hydroxyhexanoic acid)viomycin [outside] (rxn18892, EC 3.6.3.44)